LYSOSOMAL-ENZYME-N-ETCETERA-MANNOSE (cpd27391) in ModelSEED biochemistry

formula C76H126N5O60PR2, charge 0; SMILES *[NH2+][C@@H](CC(=O)NC1O[C@H](CO)[C@@H](O[C@@H]2O[C@H](CO)[C@@H](O[C@@H]3O[C@H](CO[C@H]4O[C@H](CO[C@H]5O[C@H](CO)[C@@H](O)[C@H](O)[C@@H]5O)[C@@H](O)[C@H](O[C@H]5O[C@H](CO)[C@@H](O)[C@H](O)[C@@H]5O[C@H]5O[C@H](CO)[C@@H](O)[C@H](O)[C@@H]5O)[C@@H]4O)[C@@H](O)[C@H](O[C@H]4O[C@H](CO)[C@@H](O)[C@H](O)[C@@H]4O[C@H]4O[C@H](CO)[C@@H](O)[C@H](O)[C@@H]4O[C@H]4O[C@H](COP(=O)([O-])O[C@H]5O[C@H](CO)[C@@H](O)[C@H](O)[C@H]5NC(C)=O)[C@@H](O)[C@H](O)[C@@H]4O)[C@@H]3O)[C@H](O)[C@H]2NC(C)=O)[C@H](O)[C@H]1NC(C)=O)C(*)=O

Synonyms: an alpha-D-GlcNAc-(phospho)-6-alpha-D-Man-(1->2)-alpha-D-Man-(1->2)-alpha-D-Man-(1->3)-[alpha-D-Man-(1->2)-alpha-D-Man-(1->3)-[alpha-D-Man-(1->6)]-alpha-D-Man-(1->6)]-beta-D-Man-(1->4)-beta-D-GlcNAc-(1->4)-alpha-D-GlcNAc-L-asparaginyl-[lysosomal protein]

MetaCyc LYSOSOMAL-ENZYME-N-ETCETERA-MANNOSE

Formed in:
- UDP-N-acetylglucosamine + LYSOSOMAL-ENZYME-D-MANNOSE <=> H+ + UMP + LYSOSOMAL-ENZYME-N-ETCETERA-MANNOSE (rxn17720, EC 2.7.8.17)
Consumed in:
- H2O + LYSOSOMAL-ENZYME-N-ETCETERA-MANNOSE <=> H+ + N-Acetyl-beta-D-glucosamine + Glycoprotein phospho-D-mannose (rxn43192, EC 3.1.4.45)